Organism: Homo sapiens

Regulation collected from pathway and interaction resources:
- Binding partners, no direction known: POLD1 [BioGRID, HPRD; PMID 15670210]; POLD1+POLD2+POLD3+POLD4 [SPIKE; PMID 15670210]; RAD18 [SPIKE; PMID 19556710]; UBC [HINT, SPIKE; PMID 17550899, 23314748, 25872870, 28190767, 18613717]; WRN [HPRD, Lit-BM-17, SPIKE; PMID 11301316]

Intercellular roles and location: intracellular

Target: WRNIP1
Identifier: Q96S55
Protein name: ATPase WRNIP1